# Glycosylphosphatidylinositol-mannosyltransferase I complex
Organism: Drosophila melanogaster
Complex Portal accession: CPX-2686
Also called: GPI mannosyltransferase I

Mannosyltransferase complex responsible for the transfer of the first mannose to the glycosylphosphatidylinositol (GPI) during GPI precursor assembly. GPI is a complex glycolipid with a core structure, phosphoethanolamine-6-mannose-alpha1,2-mannose-alpha1,6-mannose-alpha1,4-glucosamine-alpha1,6-inositol-phospholipid that functions as a membrane anchor for many cell surface proteins.

Properties: PIG-X acts to stablize the PIG-M enzyme.

Gene Ontology: glycosylphosphatidylinositol-mannosyltransferase I complex (GO:1990529); mannosyltransferase activity (GO:0000030); endoplasmic reticulum membrane (GO:0005789)

Components:
PIG-X (UniProt A0A0B4LES9)
PIG-M (UniProt Q9W2E4)

EC: 2.4.1
Evidence: biological system reconstruction evidence based on inference from background scientific knowledge used in manual assertion (ECO:0005547)
References: PMID 29484956, PMID 23250212